ENDOG (Homo sapiens): relations recorded in PhosphoSitePlus

ENDOG has its phosphorylation controlled by GSK3B [PMID 33473107].